Reaction catalysed:
- S-hexadecanoyl-L-cysteinyl-[protein] + H2O = L-cysteinyl-[protein] + hexadecanoate + H(+)
Rhea reactions: S-hexadecanoyl-L-cysteinyl-[protein] + H2O = L-cysteinyl-[protein] + hexadecanoate + H(+) (RHEA:19233)

Swiss-Prot proteins (82 in 32 organisms):
- Aspergillus fumigatus (strain ATCC MYA-4609 / CBS 101355 / FGSC A1100 / Af293) (Neosartorya fumigata): AFUA_6G02780 (Q4WCX7)
- Aspergillus nidulans (strain FGSC A4 / ATCC 38163 / CBS 112.46 / NRRL 194 / M139) (Emericella nidulans): AN8748 (Q5ASI2)
- Bos taurus (Bovine): ABHD17A (Q2HJ19), ABHD17C (A5PKD9), ABHD10 (Q5E9H9), CLN5 (Q1ZYR0), LYPLA1 (Q3MHR0), PPT1 (P45478)
- Caenorhabditis elegans: aho-3 (Q21221), ppt-1 (Q20390)
- Candida albicans (strain SC5314 / ATCC MYA-2876) (Yeast): CAALFM_C502400WA (Q5AGD1)
- Candida glabrata (strain ATCC 2001 / BCRC 20586 / JCM 3761 / NBRC 0622 / NRRL Y-65 / CBS 138) (Yeast) (Nakaseomyces glabratus): CAGL0D02398g (Q6FW75)
- Canis lupus familiaris (Dog) (Canis familiaris): CLN5 (Q5JZQ9)
- Cryptococcus deneoformans (strain B-3501A) (Cryptococcus neoformans var. neoformans serotype D): CNBF2260 (P0CL95)
- Cryptococcus deneoformans (strain JEC21 / ATCC MYA-565) (Cryptococcus neoformans var. neoformans serotype D): CNF02430 (P0CL94)
- Danio rerio (Zebrafish) (Brachydanio rerio): abhd17c (Q7ZVZ7), desi2 (Q6DC39)
- Debaryomyces hansenii (strain ATCC 36239 / CBS 767 / BCRC 21394 / JCM 1990 / NBRC 0083 / IGC 2968) (Yeast) (Torulaspora hansenii): DEHA2D06534g (Q6BSS8)
- Dictyostelium discoideum (Social amoeba): DDB_G0282005 (Q54T49), DDB_G0268064 (Q55FK4), ppt3 (Q54CM0)
- Drosophila melanogaster (Fruit fly): Ppt1 (Q9W3C7)
- Eremothecium gossypii (strain ATCC 10895 / CBS 109.51 / FGSC 9923 / NRRL Y-1056) (Yeast) (Ashbya gossypii): AGL188W (Q750X7)
- Gallus gallus (Chicken): ABHD17B (Q5ZJ01), ABHD17C (Q5ZJX1), DESI2 (Q5ZIV7)
- Gibberella zeae (strain ATCC MYA-4620 / CBS 123657 / FGSC 9075 / NRRL 31084 / PH-1) (Wheat head blight fungus) (Fusarium graminearum): FGRAMPH1_01T20223 (Q4I8Q4)
- Homo sapiens (Human): ABHD17A (Q96GS6), ABHD17B (Q5VST6), ABHD17C (Q6PCB6), ABHD10 (Q9NUJ1), CLN5 (O75503), CPT1C (Q8TCG5), DESI1 (Q6ICB0), DESI2 (Q9BSY9), LYPLA1 (O75608), LYPLA2 (O95372), LYPLAL1 (Q5VWZ2), PPT1 (P50897)
- Kluyveromyces lactis (strain ATCC 8585 / CBS 2359 / DSM 70799 / NBRC 1267 / NRRL Y-1140 / WM37) (Yeast) (Candida sphaerica): KLLA0F17908g (Q6CJK6)
- Macaca fascicularis (Crab-eating macaque) (Cynomolgus monkey): PPT1 (Q8HXW6)
- Mus musculus (Mouse): Abhd17a (Q99JW1), Abhd17b (Q7M759), Abhd17c (Q8VCV1), Abhd10 (Q6PE15), Cln5 (Q3UMW8), Cpt1c (Q8BGD5), Desi1 (Q9CQT7), Desi2 (Q9D291), Lypla1 (P97823), Lypla2 (Q9WTL7), Lyplal1 (Q3UFF7), Ppt1 (O88531)
- Mycosarcoma maydis (Corn smut fungus) (Ustilago maydis): UMAG_00130 (Q4PID3)
- Neurospora crassa (strain ATCC 24698 / 74-OR23-1A / CBS 708.71 / DSM 1257 / FGSC 987): B2J23.070 (Q9HFJ5)
- Oryctolagus cuniculus (Rabbit): LYPLA1 (O77821)
- Ovis aries (Sheep): CLN5 (A2TJ54)
- Pongo abelii (Sumatran orangutan) (Pongo pygmaeus abelii): ABHD10 (Q5REX5), DESI2 (Q5R456), LYPLA1 (Q5RBR7), LYPLAL1 (Q5R8C2)
- Rattus norvegicus (Rat): Abhd17a (Q5XIJ5), Abhd17b (Q6AY17), Abhd17c (B5DFK7), Abhd10 (Q5I0K5), Cpt1c (F1LN46), Desi1 (Q4KM30), Desi2 (Q5XIT6), Lypla1 (P70470), Lypla2 (Q9QYL8), Ppt1 (P45479)
- Saccharomyces cerevisiae (strain ATCC 204508 / S288c) (Baker's yeast): YLR118C (Q12354)
- Schizosaccharomyces pombe (strain 972 / ATCC 24843) (Fission yeast): SPAC8E11.04c (O42881), pdf1 (O59747)
- Sus scrofa (Pig): DESI2 (A3QRX8)
- Xenopus laevis (African clawed frog): abhd17b (Q6DCC5), abhd17c (Q6DD70), desi1 (Q6GLM5), desi2 (Q5PQ09)
- Xenopus tropicalis (Western clawed frog) (Silurana tropicalis): abhd17b (Q6DEY3), abhd17c (Q6GL10)
- Yarrowia lipolytica (strain CLIB 122 / E 150) (Yeast) (Candida lipolytica): YALI0A18337g (Q6CGL4)

This is EC 3.1.2.22, palmitoyl-protein hydrolase.
Other names: palmitoyl-protein thioesterase
Class: Hydrolases (EC 3.-.-.-) > Acting on ester bonds (EC 3.1.-.-) > Thiolester hydrolases (EC 3.1.2.-)
Comments:
- Specific for long-chain thioesters of fatty acids.
- Hydrolyzes fatty acids from S-acylated cysteine residues in proteins, palmitoyl cysteine and palmitoyl-CoA.
